RHEA:84623: (4Z,7Z,10Z)-hexadecatrienoyl-CoA + oxidized [electron-transfer flavoprotein] + H(+) = (2E,4Z,7Z,10Z)-hexadecatetraenoyl-CoA + reduced [electron-transfer flavoprotein]

Left side:
- (4Z,7Z,10Z)-hexadecatrienoyl-CoA [(4Z,7Z,10Z)-hexadecatrienoyl-CoA(4−)]: CHEBI:233781; formula C37H56N7O17P3S, charge -4; SMILES CCCCC/C=C\C/C=C\C/C=C\CCC(=O)SCCNC(=O)CCNC(=O)[C@H](O)C(C)(C)COP(=O)([O-])OP(=O)([O-])OC[C@H]1O[C@@H](n2cnc3c(N)ncnc32)[C@H](O)[C@@H]1OP(=O)([O-])[O-]
- oxidized [electron-transfer flavoprotein]: GENERIC:10685; reactive part FAD (CHEBI:57692)
- H(+) [hydron]: CHEBI:15378; formula H, charge 1; SMILES [H+]
Right side:
- (2E,4Z,7Z,10Z)-hexadecatetraenoyl-CoA [(2E,4Z,7Z,10Z)-hexadecatetraenoyl-CoA(4−)]: CHEBI:233783; formula C37H54N7O17P3S, charge -4; SMILES CCCCC/C=C\C/C=C\C/C=C\C=C\C(=O)SCCNC(=O)CCNC(=O)[C@H](O)C(C)(C)COP(=O)([O-])OP(=O)([O-])OC[C@H]1O[C@@H](n2cnc3c(N)ncnc32)[C@H](O)[C@@H]1OP(=O)([O-])[O-]
- reduced [electron-transfer flavoprotein]: GENERIC:10686; reactive part FADH2 (CHEBI:58307)
Reaction SMILES (left to right): CCCCC/C=C\C/C=C\C/C=C\CCC(=O)SCCNC(=O)CCNC(=O)[C@H](O)C(C)(C)COP(=O)([O-])OP(=O)([O-])OC[C@H]1O[C@@H](N2C=NC3=C2N=CN=C3N)[C@H](O)[C@@H]1OP(=O)([O-])[O-].CC1=CC2=C(C=C1C)N(C[C@H](O)[C@H](O)[C@H](O)COP(=O)([O-])OP(=O)([O-])OC[C@H]1O[C@@H](N3C=NC4=C3N=CN=C4N)[C@H](O)[C@@H]1O)C1=NC(=O)[N-]C(=O)C1=N2.[H+]>>CCCCC/C=C\C/C=C\C/C=C\C=C\C(=O)SCCNC(=O)CCNC(=O)[C@H](O)C(C)(C)COP(=O)([O-])OP(=O)([O-])OC[C@H]1O[C@@H](N2C=NC3=C2N=CN=C3N)[C@H](O)[C@@H]1OP(=O)([O-])[O-].CC1=CC2=C(C=C1C)N(C[C@H](O)[C@H](O)[C@H](O)COP(=O)([O-])OP(=O)([O-])OC[C@H]1O[C@@H](N3C=NC4=C3N=CN=C4N)[C@H](O)[C@@H]1O)C1=C(N2)C(=O)NC(=O)N1
Status: preliminary, chemically balanced.
Gene Ontology function: GO:0004466 long-chain fatty acyl-CoA dehydrogenase activity
Comment: Inferred from experimental evidence in parent RHEA:17721.
Specific form of: a long-chain 2,3-saturated fatty acyl-CoA + oxidized [electron-transfer flavoprotein] + H(+) = a long-chain (2E)-enoyl-CoA + reduced [electron-transfer flavoprotein] (RHEA:17721)

Enzymes curated in Swiss-Prot (13 proteins, 6 organisms):
- Bos taurus (Bovine): ACADVL, Very long-chain specific acyl-CoA dehydrogenase, mitochondrial (P48818; physiological direction left-to-right; by similarity)
- Homo sapiens (Human): ACADL, Long-chain specific acyl-CoA dehydrogenase, mitochondrial (P28330; physiological direction left-to-right; curator inference; PMID:17564966); ACADVL, Very long-chain acyl-CoA dehydrogenase, mitochondrial (P49748; physiological direction left-to-right; curator inference; PMID:17564966); ACAD9, Complex I assembly factor ACAD9, mitochondrial (Q9H845; physiological direction left-to-right; curator inference; PMID:16020546, PMID:17564966)
- Macaca fascicularis (Crab-eating macaque) (Cynomolgus monkey): ACADL, Long-chain specific acyl-CoA dehydrogenase, mitochondrial (Q60HI0; physiological direction left-to-right; by similarity); ACADVL, Very long-chain specific acyl-CoA dehydrogenase, mitochondrial (Q8HXY7; physiological direction left-to-right; by similarity)
- Mus musculus (Mouse): Acadvl, Very long-chain specific acyl-CoA dehydrogenase, mitochondrial (P50544; physiological direction left-to-right; by similarity); Acadl, Long-chain specific acyl-CoA dehydrogenase, mitochondrial (P51174; physiological direction left-to-right; by similarity); Acad9, Complex I assembly factor ACAD9, mitochondrial (Q8JZN5; physiological direction left-to-right; by similarity)
- Rattus norvegicus (Rat): Acad9, Complex I assembly factor ACAD9, mitochondrial (B1WC61; physiological direction left-to-right; by similarity); Acadl, Long-chain specific acyl-CoA dehydrogenase, mitochondrial (P15650; physiological direction left-to-right; by similarity); Acadvl, Very long-chain specific acyl-CoA dehydrogenase, mitochondrial (P45953; physiological direction left-to-right; by similarity)
- Sus scrofa (Pig): ACADL, Long-chain specific acyl-CoA dehydrogenase, mitochondrial (P79274; physiological direction left-to-right; by similarity)

Literature: PMID:26474213
